MNXR204144: reaction in the MetaNetX namespace

Reaction: Adenosylcobalamin (MNXM1560923) [side 1] = Adenosylcobalamin (MNXM1560923) [side 2]
Mass and charge balanced. Transport between compartments.
Compounds:
- Adenosylcobalamin (MNXM1560923; vmhM:adocbl), C72H100CoN18O17P, charge 0, SMILES [CH2][C@H]1O[C@@H](N2C=NC3=C(N)N=CN=C32)[C@H](O)[C@@H]1O.[Co+2].[H]/N=C(\O)C[C@H]1[C@H]2N=C(C(C)=C3N=C(C=C4N=C(C(C)=C5N[C@]2(C)[C@@](C)(C/C(O)=N/[H])[C@@H]5CC/C([O-])=N\[H])[C@@](C)(C/C(O)=N\[H])[C@@H]4CC/C([O-])=N\[H])C(C)(C)[C@@H]3CC/C([O-])=N\[H])[C@]1(C)CCC(O)=NC[C@@H](C)OP(=O)(O)O[C@H]1[C@@H](O)[C@@H]([N+]2=CNC3=C2C=C(C)C(C)=C3)O[C@@H]1CO

The same reaction in each source database:
- VMH ADOCBLtex: Adenosylcobalamin [extracellular] => Adenosylcobalamin [periplasm]
- VMH CBLTDe: Adenosylcobalamin [cytosol] => Adenosylcobalamin [extracellular]
- VMH CBLTDepp: Adenosylcobalamin [cytosol] => Adenosylcobalamin [periplasm]
- VMH CBLtle: Adenosylcobalamin [extracellular] => Adenosylcobalamin [cytosol]
